CoQ10biosynthetic pathway
Leigh Syndrome with Nephropathy and CoQ10 Deficiency Due to decaprenyl diphosphate synthase subunit 2 (PDSS2) Mutations. Luis Carlos  López, et al. Am J Hum Genet. 2006 Dec;79(6):1125-1129. PMC1698707, F1

CoQ10biosynthetic pathway. Isopentenyl diphosphates derived from the mevalonate pathway generate geranylgeranyl diphosphate. Additional isopentenyl diphosphates are added by decaprenyl diphosphate synthase, which, in humans is a heterotetramer composed of two prenyl diphosphate synthase subunit 1 and two prenyl diphosphate synthase subunit 2 molecules. PHB is derived from the amino acids tyrosine or phenylalanine. After PHB and decaprenyl diphosphate are produced, at least seven enzymes catalyze condensation, methylation, decarboxylation, and hydroxylation reactions to synthesize CoQ10.,
